mRNA m6A methyltransferase
EC 2.1.1.348
Class: Transferases > Transferring one-carbon groups > Methyltransferases
Systematic name: S-adenosyl-L-methionine:adenine in mRNA methyltransferase
Also called: METTL3 (gene name); METTL14 (gene name)

## Reaction
* S-adenosyl-L-methionine + adenine in mRNA = S-adenosyl-L-homocysteine + N6-methyladenine in mRNA

## Reactions in KEGG
* S-Adenosyl-L-methionine + Adenine in mRNA <=> S-Adenosyl-L-homocysteine + N6-Methyladenine in mRNA (R12011)

## Substrates
* S-adenosyl-L-methionine; adenine in mRNA

## Products
* S-adenosyl-L-homocysteine; N6-methyladenine in mRNA

## Comment
* This enzyme, found in eukaryotes, methylates adenines in mRNA with the consensus sequence RRACH.

## Orthologs
* mRNA m6A methyltransferase catalytic subunit (METTL3, K05925): human METTL3; budding yeast IME4; Arabidopsis MTA

## History
* EC 2.1.1.348 created 2018

## References
* Liu J et al. A METTL3-METTL14 complex mediates mammalian nuclear RNA N6-adenosine methylation. Nat Chem Biol 10:93-5 (2014) PMID:24316715
* Wang X et al. Human m(6)A writers: Two subunits, 2 roles. RNA Biol 14:300-304 (2017) PMID:28121234
